deguelin
Sus scrofa, Comparative Toxicogenomics Database, MeSH C107676

Interactions in context:
- deguelin results in increased expression of and results in increased phosphorylation of AKT1 protein (PMID 37353039)
- deguelin results in increased expression of and results in increased phosphorylation of PDK1 protein (PMID 37353039)
- deguelin results in increased expression of and results in increased phosphorylation of PIK3R1 protein (PMID 37353039)
- deguelin results in increased expression of and results in increased phosphorylation of PTEN protein (PMID 37353039)

Effects on cell and tissue processes:
- deguelin results in increased negative regulation of acrosome reaction, in Spermatozoa (PMID 37353039)
- deguelin results in decreased negative regulation of ATP biosynthetic process, in Spermatozoa (PMID 37353039)
- deguelin results in increased negative regulation of sperm capacitation, in Spermatozoa (PMID 37353039)
- deguelin results in increased peptidyl-tyrosine phosphorylation, in Spermatozoa (PMID 37353039)
- deguelin results in decreased sperm motility, in Spermatozoa (PMID 37353039)
